Organism: Methanococcus maripaludis (strain C7 / ATCC BAA-1331)

Sub-pathway: FAD from FMN
Step 1 of 1: FAD synthase, gene ribL (MmarC7_0190), UniProt A6VFN4, EC 2.7.7.2
  FMN + ATP + H(+) = FAD + diphosphate [RHEA:17237]
  Cofactors: a divalent metal cation
  Function: Catalyzes the transfer of the AMP portion of ATP to flavin mononucleotide (FMN) to produce flavin adenine dinucleotide (FAD) coenzyme.
  Evidence for the pathway: by sequence model

Pathway: FAD biosynthesis (cofactor biosynthesis) in Methanococcus maripaludis (strain C7 / ATCC BAA-1331).
